Spermine degradation in Streptomyces coelicolor (strain ATCC BAA-471 / A3(2) / M145)

Class: Amine and polyamine degradation

Member: Gamma-glutamylpolyamine synthetase GlnA2, gene glnA2 (SCO2241), UniProt Q9RDS6, EC 6.3.1.-
  putrescine + L-glutamate + ATP => gamma-L-glutamylputrescine + ADP + phosphate + H(+) [RHEA:13633] PMID:35409114
  spermine + L-glutamate + ATP => gamma-L-glutamylspermine + ADP + phosphate + H(+) [RHEA:73895] PMID:35409114
  spermidine + L-glutamate + ATP => gamma-L-glutamylspermidine + ADP + phosphate + H(+) [RHEA:73891] PMID:35409114
  cadaverine + L-glutamate + ATP => gamma-L-glutamylcadaverine + ADP + phosphate + H(+) [RHEA:73899] PMID:35409114
  Cofactors: Mg(2+)
  Regulation: No effect on activity with glutamine synthetase (GS) inhibitor methionine sulfoximine (MSO).
  Function: Involved in the catabolism of polyamines. Catalyzes the ATP-dependent gamma-glutamylation of polyamines. Substrates include putrescine, cadaverine, spermidine and spermine, with a preference for short-chain polyamine putrescine (PubMed:35409114). No complementation of the L-glutamine auxotrophy of an E.coli glnA mutant (PubMed:16932908). Together with GlnA3, enables survival of S.coelicolor under exposure to high local environmental polyamine concentrations, which is toxic to the cells (PubMed:35409114).
  Evidence for the pathway: experimental (PMID:35409114)
Member: Gamma-glutamylpolyamine synthetase GlnA3, gene glnA3 (SCO6962), UniProt Q9KZC7, EC 6.3.1.-
  spermine + L-glutamate + ATP => gamma-L-glutamylspermine + ADP + phosphate + H(+) [RHEA:73895] PMID:35409114
  spermidine + L-glutamate + ATP => gamma-L-glutamylspermidine + ADP + phosphate + H(+) [RHEA:73891] PMID:35409114
  putrescine + L-glutamate + ATP => gamma-L-glutamylputrescine + ADP + phosphate + H(+) [RHEA:13633] PMID:28487688, PMID:35409114
  cadaverine + L-glutamate + ATP => gamma-L-glutamylcadaverine + ADP + phosphate + H(+) [RHEA:73899] PMID:35409114
  Cofactors: Mg(2+)
  Evidence for the pathway: experimental (PMID:35409114)
